Organism: Yersinia pseudotuberculosis serotype O:1b (strain IP 31758)

Sub-pathway: spermidine from putrescine
Step 1 of 1: Polyamine aminopropyltransferase, gene speE (YpsIP31758_3354), UniProt A7FM33, EC 2.5.1.16
  S-adenosyl 3-(methylsulfanyl)propylamine + putrescine = S-methyl-5'-thioadenosine + spermidine + H(+) [RHEA:12721]
  Location: Cytoplasm
  Evidence for the pathway: by sequence model

Pathway: spermidine biosynthesis (amine and polyamine biosynthesis) in Yersinia pseudotuberculosis serotype O:1b (strain IP 31758).
